Module: Bacillus anthracis pathogenicity signature, polyglutamic acid capsule biosynthesis
KEGG module M00860
Class: Signature modules > Gene set > Pathogenicity

## Required orthologs, block by block
(1) anthrax toxin expression trans-acting positive regulator (atxA, K22976)
(2) capsule synthesis positive regulator AcpA (acpA, K22977)
(3) capsule synthesis positive regulator AcpB (acpB, K22980)
(4) gamma-polyglutamate biosynthesis protein CapA (capA, pgsA, K07282)
(5) gamma-polyglutamate biosynthesis protein CapC (capC, pgsC, K22116)
(6) gamma-polyglutamate synthase (capB, pgsB, K01932)
(7) gamma-polyglutamate biosynthesis protein CapE (capE, K22981)

## Logical definition
K22976 K22977 K22980 K07282 K22116 K01932 K22981

## Organisms with the complete set
7 genomes: Bacteria 7
Including Bacillus anthracis Ames Ancestor, Bacillus anthracis CDC 684, Bacillus anthracis A0248, Bacillus anthracis H9401, Bacillus anthracis SVA11, Bacillus anthracis Vollum

## References
Kolsto AB et al. What sets Bacillus anthracis apart from other Bacillus species? Annu Rev Microbiol 63:451-76 (2009) doi:10.1146/annurev.micro.091208.073255
Fouet A. AtxA, a Bacillus anthracis global virulence regulator. Res Microbiol 161:735-42 (2010) doi:10.1016/j.resmic.2010.09.006
